DYRK3 (dual-specificity tyrosine-(Y)-phosphorylation regulated kinase 3)
Signalling relations curated in SPIKE. Organism: Homo sapiens.

Interacts with: SUPT5H (Y2H) [PMID 16169070]; GRB2 (Y2H) [PMID 18624398]; KAT5 (Y2H) [PMID 16169070]